WANG_AT5G38550_198_RC
Arabidopsis thaliana, PlantGSEA

Putative targets of At5g38550_198_rc by Wang et al. Prediction and identification of Arabidopsis thaliana microRNAs and their mRNA targets, Genome Biology 2004, 5:R65

Collection: other

Genes (11):
ARF4, ARF8, CPK17, CPK19, CPK26, CPK27, CPK33, CPK5, NRPB3, NRPE3B, RPC14
